long-chain-alcohol dehydrogenase
Rhea reaction RHEA:17977

Enzyme classification: EC 1.1.1.192, long-chain-alcohol dehydrogenase
Equation: a long-chain primary fatty alcohol + 2 NAD(+) + H2O = a long-chain fatty acid + 2 NADH + 3 H(+)
Participants:
- a long-chain primary fatty alcohol [long-chain primary fatty alcohol]: CHEBI:77396; formula CH3OR, charge 0; SMILES *CO
- H2O [water]: CHEBI:15377; formula H2O, charge 0; SMILES O
- 2 x NAD(+) [NAD(1−)]: CHEBI:57540; formula C21H26N7O14P2, charge -1; SMILES NC(=O)c1ccc[n+]([C@@H]2O[C@H](COP(=O)([O-])OP(=O)([O-])OC[C@H]3O[C@@H](n4cnc5c(N)ncnc54)[C@H](O)[C@@H]3O)[C@@H](O)[C@H]2O)c1
- a long-chain fatty acid [long-chain fatty acid anion]: CHEBI:57560; formula CO2R, charge -1; SMILES *C(=O)[O-]
- 2 x NADH [NADH(2−)]: CHEBI:57945; formula C21H27N7O14P2, charge -2; SMILES NC(=O)C1=CN([C@@H]2O[C@H](COP(=O)([O-])OP(=O)([O-])OC[C@H]3O[C@@H](n4cnc5c(N)ncnc54)[C@H](O)[C@@H]3O)[C@@H](O)[C@H]2O)C=CC1
- 3 x H(+) [hydron]: CHEBI:15378; formula H, charge 1; SMILES [H+]
Reaction SMILES (left to right): *CO.NC(=O)C1=CC=C[N+]([C@@H]2O[C@H](COP(=O)([O-])OP(=O)([O-])OC[C@H]3O[C@@H](N4C=NC5=C4N=CN=C5N)[C@H](O)[C@@H]3O)[C@@H](O)[C@H]2O)=C1.NC(=O)C1=CC=C[N+]([C@@H]2O[C@H](COP(=O)([O-])OP(=O)([O-])OC[C@H]3O[C@@H](N4C=NC5=C4N=CN=C5N)[C@H](O)[C@@H]3O)[C@@H](O)[C@H]2O)=C1.[H]O[H]>>*C(=O)[O-].NC(=O)C1=CN([C@@H]2O[C@H](COP(=O)([O-])OP(=O)([O-])OC[C@H]3O[C@@H](N4C=NC5=C4N=CN=C5N)[C@H](O)[C@@H]3O)[C@@H](O)[C@H]2O)C=CC1.NC(=O)C1=CN([C@@H]2O[C@H](COP(=O)([O-])OP(=O)([O-])OC[C@H]3O[C@@H](N4C=NC5=C4N=CN=C5N)[C@H](O)[C@@H]3O)[C@@H](O)[C@H]2O)C=CC1.[H+].[H+].[H+]
Status: approved, chemically balanced.
Gene Ontology function: GO:0050060 long-chain-alcohol dehydrogenase activity
Cross-references: MetaCyc LONG-CHAIN-ALCOHOL-DEHYDROGENASE-RXN; KEGG R01998

Enzymes curated in Swiss-Prot (2 proteins, 1 organisms):
- Geobacillus thermodenitrificans (strain NG80-2): adh1, Long-chain-alcohol dehydrogenase 1 (A4IP64; experimental; PMID:19383697); adh2, Long-chain-alcohol dehydrogenase 2 (A4ISB9; experimental; PMID:19383697)

Literature: PMID:34610
